Alterations of Spermatozoa Proteomic Profile in Men with Hodgkin's Disease Prior to Cancer Therapy
Alterations of Spermatozoa Proteomic Profile in Men with Hodgkin's Disease Prior to Cancer Therapy. Ana D. Martins, et al. World J Mens Health. 2020 Oct;38(4):521-534. PMC7502316, Fig. 3

. Ingenuity Pathway Analysis of the differently expressed protein in spermatozoa of proven fertile donors' group and patients with Hodgkin's disease before cancer therapy, with the connecting protein related to (A) binding of zona pellucida and binding of sperm; (B) biding of sperm and carcinoma; (C) binding of sperm, fertility and fertilization; and (D) metabolism, production and synthesis of reactive oxygen species. TCP1: T-complex protein 1 subunit alpha, CCT3: T-complex protein 1 subunit gamma, ACR: acrosin, PRSS37: probable inactive serine protease 37, ACE: angiotensin-converting enzyme, IL4I1: L-amino-acid oxidase, ITGAM: integrin alpha-M; IDH: isocitrate dehydrogenase, ITGB2: integrin subunit beta 2, LTF: lactotransferrin precursor, PRTN2: transcription regulatory protein 2, RACK: receptor for activated C kinase, S100A8: S100 calcium-binding protein A8, SERPIN: serine proteinase inhibitors, TF: transferrin, TRAP: heat shock protein 75 kDa mitochondrial percursor, APOA: apolipoprotein A, FN1: fibronectin, MPO: myeloperoxidase.

Automatic matches of the figure's words to Homo sapiens gene names (unchecked): ACE, ACR, TCP1, CCT3, CCT4, PRSS37, PRSS3, CCT7, CCT6A
